Organism: Mesorhizobium sp. BNC1
Source: RegPrecise 3
Regulator type: RNA regulatory element
Size: 1 genes in 1 operons
Method: comparative genomics reconstruction; positions are relative to the first gene's start codon

Regulated operons:
- ykkc. Element: TGCAGGGACGGCCTT... at -66 (score 34). Genes: ykkc (Meso_0982): Quaternary ammonium compound-resistance protein sugE.

Regulon: mini-ykkC regulon
Biological process: Multidrug resistance
Regulator family: RF01068
Regulog: mini-ykkC - Rhizobiales
